Dimethylallyl diphosphate biosynthesis in Dechloromonas aromatica (strain RCB)

Class: Isoprenoid biosynthesis

Sub-pathway: dimethylallyl diphosphate from (2E)-4-hydroxy-3-methylbutenyl diphosphate
Step 1 of 1: 4-hydroxy-3-methylbut-2-enyl diphosphate reductase, gene ispH (Daro_3043), UniProt Q47BK8, EC 1.17.7.4
  isopentenyl diphosphate + 2 oxidized [2Fe-2S]-[ferredoxin] + H2O = (2E)-4-hydroxy-3-methylbut-2-enyl diphosphate + 2 reduced [2Fe-2S]-[ferredoxin] + 2 H(+) [RHEA:24488]
  dimethylallyl diphosphate + 2 oxidized [2Fe-2S]-[ferredoxin] + H2O = (2E)-4-hydroxy-3-methylbut-2-enyl diphosphate + 2 reduced [2Fe-2S]-[ferredoxin] + 2 H(+) [RHEA:24825]
  Cofactors: [4Fe-4S] cluster
  Function: Catalyzes the conversion of 1-hydroxy-2-methyl-2-(E)-butenyl 4-diphosphate (HMBPP) into a mixture of isopentenyl diphosphate (IPP) and dimethylallyl diphosphate (DMAPP). Acts in the terminal step of the DOXP/MEP pathway for isoprenoid precursor biosynthesis.
  Evidence for the pathway: by sequence model
